# RNA polymerase II complex, chromatin structure modifying 1

Organism: Homo sapiens

## Subunits
Cyclin-C (CCNC, UniProt P24863). Component of the Mediator complex, a coactivator involved in regulated gene transcription of nearly all RNA polymerase II-dependent genes. Mediator functions as a bridge to convey information from gene-specific regulatory proteins to the basal RNA polymerase II transcription machinery. Mediator is recruited to promoters by direct interactions with regulatory proteins and serves as a scaffold for the assembly of a functional preinitiation complex with RNA polymerase II and the general transcription factors. Binds to and activates cyclin-dependent kinase CDK8 that phosphorylates the CTD (C-terminal domain) of the large subunit of RNA polymerase II (RNAp II), which may inhibit the formation of a transcription initiation complex.
Cell division protein kinase 8 (CDK8, UniProt P49336), EC 2.7.11.22; 2.7.11.23. Component of the Mediator complex, a coactivator involved in regulated gene transcription of nearly all RNA polymerase II-dependent genes. Mediator functions as a bridge to convey information from gene-specific regulatory proteins to the basal RNA polymerase II transcription machinery. Mediator is recruited to promoters by direct interactions with regulatory proteins and serves as a scaffold for the assembly of a functional preinitiation complex with RNA polymerase II and the general transcription factors. Phosphorylates the CTD (C-terminal domain) of the large subunit of RNA polymerase II (RNAp II), which may inhibit the formation of a transcription initiation complex. Phosphorylates CCNH leading to down-regulation of the TFIIH complex and transcriptional repression. Recruited through interaction with MAML1 to hyperphosphorylate the intracellular domain of NOTCH, leading to its degradation
Dr1-associated corepressor (DRAP1, UniProt Q14919). The association of the DR1/DRAP1 heterodimer with TBP results in a functional repression of both activated and basal transcription of class II genes. This interaction precludes the formation of a transcription-competent complex by inhibiting the association of TFIIA and/or TFIIB with TBP. Can bind to DNA on its own.
Transcription initiation factor IIB (GTF2B, UniProt Q00403). General factor that plays a major role in the activation of eukaryotic genes transcribed by RNA polymerase II.
General transcription factor IIE subunit 1 (GTF2E1, UniProt P29083). Recruits TFIIH to the initiation complex and stimulates the RNA polymerase II C-terminal domain kinase and DNA-dependent ATPase activities of TFIIH. Both TFIIH and TFIIE are required for promoter clearance by RNA polymerase.
General transcription factor IIF subunit 1 (GTF2F1, UniProt P35269). TFIIF is a general transcription initiation factor that binds to RNA polymerase II and helps to recruit it to the initiation complex in collaboration with TFIIB. It promotes transcription elongation.
General transcription factor IIH subunit 1 (GTF2H1, UniProt P32780). Component of the core-TFIIH basal transcription factor involved in nucleotide excision repair (NER) of DNA and, when complexed to CAK, in RNA transcription by RNA polymerase II.
Mediator of RNA polymerase II transcription subunit 21 (MED21, UniProt Q13503). Component of the Mediator complex, a coactivator involved in the regulated transcription of nearly all RNA polymerase II-dependent genes. Mediator functions as a bridge to convey information from gene-specific regulatory proteins to the basal RNA polymerase II transcription machinery. Mediator is recruited to promoters by direct interactions with regulatory proteins and serves as a scaffold for the assembly of a functional preinitiation complex with RNA polymerase II and the general transcription factors.
Proprotein convertase subtilisin/kexin type 4 (PCSK4, UniProt Q6UW60), EC 3.4.21.-. Involved in the processing of hormone and other protein precursors at sites comprised of pairs of basic amino acid residues. Plays a role in transcriptional coactivation. May be involved in stabilizing the multiprotein transcription complex.
DNA-directed RNA polymerase II subunit RPB1 (POLR2A, UniProt P24928), EC 2.7.7.6; 2.7.7.48. DNA-dependent RNA polymerase catalyzes the transcription of DNA into RNA using the four ribonucleoside triphosphates as substrates. Largest and catalytic component of RNA polymerase II which synthesizes mRNA precursors and many functional non-coding RNAs. Forms the polymerase active center together with the second largest subunit. Pol II is the central component of the basal RNA polymerase II transcription machinery. It is composed of mobile elements that move relative to each other. RPB1 is part of the core element with the central large cleft, the clamp element that moves to open and close the cleft and the jaws that are thought to grab the incoming DNA template. At the start of transcription, a single stranded DNA template strand of the promoter is positioned within the central active site cleft of Pol II. A bridging helix emanates from RPB1 and crosses the cleft near the catalytic site and is thought to promote translocation of Pol II by acting as a ratchet that moves the RNA-DNA hybrid through the active site by switching from straight to bent conformations at each step of nucleotide addition. During transcription elongation, Pol II moves on the template as the transcript elongates. Elongation is influenced by the phosphorylation status of the C-terminal domain (CTD) of Pol II largest subunit (RPB1), which serves as a platform for assembly of factors that regulate transcription initiation, elongation, termination and mRNA processing. Acts as a RNA-dependent RNA polymerase when associated with small delta antigen of Hepatitis delta virus, acting both as a replicate and transcriptase for the viral RNA circular genome.
SWI/SNF-related matrix-associated actin-dependent regulator of chromatin subfamily B member 1 (SMARCB1, UniProt Q12824). Core component of the BAF (hSWI/SNF) complex. This ATP-dependent chromatin-remodeling complex plays important roles in cell proliferation and differentiation, in cellular antiviral activities and inhibition of tumor formation. The BAF complex is able to create a stable, altered form of chromatin that constrains fewer negative supercoils than normal. This change in supercoiling would be due to the conversion of up to one-half of the nucleosomes on polynucleosomal arrays into asymmetric structures, termed altosomes, each composed of 2 histones octamers. Stimulates in vitro the remodeling activity of SMARCA4/BRG1/BAF190A. Involved in activation of CSF1 promoter. Belongs to the neural progenitors-specific chromatin remodeling complex (npBAF complex) and the neuron-specific chromatin remodeling complex (nBAF complex). During neural development a switch from a stem/progenitor to a post-mitotic chromatin remodeling mechanism occurs as neurons exit the cell cycle and become committed to their adult state. The transition from proliferating neural stem/progenitor cells to post-mitotic neurons requires a switch in subunit composition of the npBAF and nBAF complexes. As neural progenitors exit mitosis and differentiate into neurons, npBAF complexes which contain ACTL6A/BAF53A and PHF10/BAF45A, are exchanged for homologous alternative ACTL6B/BAF53B and DPF1/BAF45B or DPF3/BAF45C subunits in neuron-specific complexes (nBAF). The npBAF complex is essential for the self-renewal/proliferative capacity of the multipotent neural stem cells. The nBAF complex along with CREST plays a role regulating the activity of genes essential for dendrite growth (By similarity). Plays a key role in cell-cycle control and causes cell cycle arrest in G0/G1.
SWI/SNF complex subunit SMARCC1 (SMARCC1, UniProt Q92922). Involved in transcriptional activation and repression of select genes by chromatin remodeling (alteration of DNA-nucleosome topology). May stimulate the ATPase activity of the catalytic subunit of the complex. Belongs to the neural progenitors-specific chromatin remodeling complex (npBAF complex) and the neuron-specific chromatin remodeling complex (nBAF complex). During neural development a switch from a stem/progenitor to a post-mitotic chromatin remodeling mechanism occurs as neurons exit the cell cycle and become committed to their adult state. The transition from proliferating neural stem/progenitor cells to post-mitotic neurons requires a switch in subunit composition of the npBAF and nBAF complexes. As neural progenitors exit mitosis and differentiate into neurons, npBAF complexes which contain ACTL6A/BAF53A and PHF10/BAF45A, are exchanged for homologous alternative ACTL6B/BAF53B and DPF1/BAF45B or DPF3/BAF45C subunits in neuron-specific complexes (nBAF). The npBAF complex is essential for the self-renewal/proliferative capacity of the multipotent neural stem cells. The nBAF complex along with CREST plays a role regulating the activity of genes essential for dendrite growth (By similarity).
SWI/SNF complex subunit SMARCC2 (SMARCC2, UniProt Q8TAQ2). Involved in transcriptional activation and repression of select genes by chromatin remodeling (alteration of DNA-nucleosome topology). Can stimulate the ATPase activity of the catalytic subunit of these complexes. May be required for CoREST dependent repression of neuronal specific gene promoters in non-neuronal cells. Belongs to the neural progenitors-specific chromatin remodeling complex (npBAF complex) and the neuron-specific chromatin remodeling complex (nBAF complex). During neural development a switch from a stem/progenitor to a post-mitotic chromatin remodeling mechanism occurs as neurons exit the cell cycle and become committed to their adult state. The transition from proliferating neural stem/progenitor cells to post-mitotic neurons requires a switch in subunit composition of the npBAF and nBAF complexes. As neural progenitors exit mitosis and differentiate into neurons, npBAF complexes which contain ACTL6A/BAF53A and PHF10/BAF45A, are exchanged for homologous alternative ACTL6B/BAF53B and DPF1/BAF45B or DPF3/BAF45C subunits in neuron-specific complexes (nBAF). The npBAF complex is essential for the self-renewal/proliferative capacity of the multipotent neural stem cells. The nBAF complex along with CREST plays a role regulating the activity of genes essential for dendrite growth (By similarity).
TATA-box-binding protein (TBP, UniProt P20226). General transcription factor that functions at the core of the DNA-binding multiprotein factor TFIID. Binding of TFIID to the TATA box is the initial transcriptional step of the pre-initiation complex (PIC), playing a role in the activation of eukaryotic genes transcribed by RNA polymerase II. Component of the transcription factor SL1/TIF-IB complex, which is involved in the assembly of the PIC (preinitiation complex) during RNA polymerase I-dependent transcription. The rate of PIC formation probably is primarily dependent on the rate of association of SL1 with the rDNA promoter. SL1 is involved in stabilization of nucleolar transcription factor 1/UBTF on rDNA.
SWI/SNF-related matrix-associated actin-dependent regulator of chromatin subfamily D member 2 (SMARCD2, UniProt Q92925). Involved in transcriptional activation and repression of select genes by chromatin remodeling (alteration of DNA-nucleosome topology).